One subsystem of Goffin2010_L_plantarum_Metabolism (BioModels MODEL1011090000), a genome-scale metabolic model of Lactiplantibacillus plantarum: 45 reactions and 17 genes.

reaction | equation | compartment | EC | gene rule | PMID
3 methyl 2 oxobutanoate decarboxylase | 3 Methyl 2 oxobutanoate + H -> 2 methylpropanal + CO2 | cytosol | 4.1.1.72 | - | -
2 methylpropanal dehydrogenase acid forming | 2 methylpropanal + H2O + NAD+ <-> 2 methylpropanoic acid + 2 H + Nicotinamide adenine dinucleotide reduced | cytosol | - | - | -
2 methylpropanol dehydrogenase | 2 methylpropanal + H + Nicotinamide adenine dinucleotide reduced <-> 2 methylpropanol + NAD+ | cytosol | - | - | -
3 methyl 2 oxopentanoate decarboxylase | S 3 Methyl 2 oxopentanoate + H -> 2 Methylbutanal + CO2 | cytosol | 4.1.1.72 | - | -
2 methylbutanal dehydrogenase acid forming | 2 Methylbutanal + H2O + NAD+ <-> 2 methyl butanoic acid + 2 H + Nicotinamide adenine dinucleotide reduced | cytosol | - | - | -
2 methylbutanol dehydrogenase | 2 Methylbutanal + H + Nicotinamide adenine dinucleotide reduced <-> 2 methylbutanol + NAD+ | cytosol | - | - | -
4 methyl 2 oxopentanoate decarboxylase | 4 Methyl 2 oxopentanoate + H -> 3 methylbutanal + CO2 | cytosol | 4.1.1.1 | - | -
3 methylbutanal dehydrogenase acid forming | 3 methylbutanal + H2O + NAD+ <-> 3 methylbutanoic acid + 2 H + Nicotinamide adenine dinucleotide reduced | cytosol | - | - | -
3 methylbutanol dehydrogenase | 3 methylbutanal + H + Nicotinamide adenine dinucleotide reduced <-> 3 methylbutanol + NAD+ | cytosol | - | - | -
acetyldiaminopimelate transaminase | 2 Oxoglutarate + N6 Acetyl LL 2 6 diaminoheptanedioate + H <-> N Acetyl L 2 amino 6 oxopimelate + L Glutamate | cytosol | - | - | -
L alanine transaminase | 2 Oxoglutarate + L Alanine <-> L Glutamate + Pyruvate | cytosol | 2.6.1.2 | - | -
glutamyl tRNA Gln L glutamine amido ligase ADP forming | ATP + L Glutamine + L Glutamyl tRNA Glu + H2O <-> ADP + L Glutaminyl tRNA Gln + L Glutamate + H + Phosphate | cytosol | - | lp_1148 and lp_1149 and lp_1147 | -
glutamate 5 kinase | ATP + L Glutamate -> ADP + L Glutamate 5 phosphate | cytosol | 2.7.2.11 | lp_0016 | -
histidine transaminase | 2 Oxoglutarate + L Histidine <-> L Glutamate + Imidazole pyruvate | cytosol | 2.6.1.38 | - | -
methionine transaminase | 2 Oxoglutarate + H + L Methionine <-> 4 Methylthio 2 oxobutanoate + L Glutamate | cytosol | - | - | -
4 methylthio 2 oxobutyrate decarboxylase | 4 Methylthio 2 oxobutanoate -> CO2 + Methional | cytosol | - | - | -
imidazole dehydrogenase | H + Imidazole pyruvate + Nicotinamide adenine dinucleotide reduced <-> imidazole lactate + NAD+ | cytosol | - | - | -
imidazole lactate transport H symport | H [cytosol] + imidazole lactate [cytosol] <-> H [extra_organism] + imidazole lactate [extra_organism] | several | - | - | -
anthranilate synthase | Chorismate + L Glutamine -> Anthranilate + L Glutamate + H + Pyruvate | cytosol | 4.1.3.27 | lp_1652 and lp_1653 | -
anthranilate phosphoribosyltransferase | Anthranilate + 5 Phospho alpha D ribose 1 diphosphate -> Diphosphate + N 5 Phospho D ribosyl anthranilate | cytosol | 2.4.2.18 | lp_1654 | -
phosphoribosylanthranilate isomerase | N 5 Phospho D ribosyl anthranilate <-> 1 2 Carboxyphenylamino 1 deoxy D ribulose 5 phosphate | cytosol | 5.3.1.24 | lp_1656 | -
indole 3 glycerol phosphate synthase | 1 2 Carboxyphenylamino 1 deoxy D ribulose 5 phosphate + H -> C 3 Indolyl glycerol 3 phosphate + CO2 + H2O | cytosol | 4.1.1.48 | lp_1655 | -
chorismate mutase | Chorismate -> Prephenate | cytosol | 5.4.99.5 | lp_1085 | -
3 deoxy D arabino heptulosonate 7 phosphate synthetase | D Erythrose 4 phosphate + H2O + Phosphoenolpyruvate -> 2 Dehydro 3 deoxy D arabino heptonate 7 phosphate + Phosphate | cytosol | 4.1.2.15 | lp_1085 | -
3 dehydroquinate synthase | 2 Dehydro 3 deoxy D arabino heptonate 7 phosphate -> 3 Dehydroquinate + Phosphate | cytosol | 4.2.3.4 | lp_1086 | -
histidine decarboxylase | H + L Histidine -> CO2 + Histamine | cytosol | 4.1.1.22 | - | -
histidehistamine antiporter | L Histidine [cytosol] + Histamine [extra_organism] <-> Histamine [cytosol] + L Histidine [extra_organism] | several | - | - | -
hydroxyphenylpyruvate reductase | 3 4 Hydroxyphenyl pyruvate + H + Nicotinamide adenine dinucleotide reduced <-> R 3 4 Hydroxyphenyl lactate + NAD+ | cytosol | 1.1.1.237 | - | -
Imidazole glycerol 3 phosphate synthase | L Glutamine + 5 5 phospho 1 deoxyribulos 1 ylamino methylideneamino 1 5 phosphoribosyl imidazole 4 carboxamide -> 5 Amino 1 5 Phospho D ribosyl imidazole 4 carboxamide + D erythro 1 Imidazol 4 yl glycerol 3 phosphate + L Glutamate + 2 H | cytosol | 2.4.2.-, 4.1.3.-, 4.3.2. | lp_2554 and lp_2557 | -
imidazoleglycerol phosphate dehydratase | D erythro 1 Imidazol 4 yl glycerol 3 phosphate + H -> H2O + 3 Imidazol 4 yl 2 oxopropyl phosphate | cytosol | 4.2.1.19 | lp_2558 | -
indolelactate dehydrogenase | 2 H + Indolepyruvate + Nicotinamide adenine dinucleotide reduced <-> Indolelactate + NAD+ | cytosol | 1.1.1.110 | - | -
indolelactate diffusion | Indolelactate [cytosol] -> Indolelactate [extra_organism] | several | - | - | -
O Acetyl L homoserine acetate lyase adding methanethiol | O Acetyl L homoserine + Hydrogen sulfide <-> Acetate + H + L Homocysteine | cytosol | 4.2.99.10 | lp_2536 | -
nh4 Dissociation | Ammonium <-> H + Ammonia | cytosol | - | - | -
nh4 Dissociation extracellular | Ammonium <-> H + Ammonia | extra_organism | - | - | -
1 pyrroline 5 carboxylate dehydrogenase | 1 Pyrroline 5 carboxylate + 2 H2O + NAD+ -> L Glutamate + H + Nicotinamide adenine dinucleotide reduced | cytosol | 1.5.1.12 | - | -
phenyl lactate dehydrogenase | H + Nicotinamide adenine dinucleotide reduced + Phenylpyruvate <-> NAD+ + Phenyl lactate | cytosol | - | - | -
phenyl lactate diffusion | Phenyl lactate [cytosol] -> Phenyl lactate [extra_organism] | several | - | - | -
Phenylpyruvate decarboxylase | H + Phenylpyruvate -> CO2 + Phenylacetaldehyde | cytosol | 4.1.1.43 | - | -
phenylpyruvate oxidation chemical | O2 + Phenylpyruvate -> Benzaldehyde + H + Oxalate | cytosol | - | - | -
ribosylhomocysteinase | H2O + S Ribosyl L homocysteine -> L Homocysteine + D Ribose | cytosol | 3.2.1.148 | - | - Closed in the default model.
shikimate kinase | ATP + Shikimate -> ADP + H + Shikimate 5 phosphate | cytosol | 2.7.1.71 | lp_2033 | -
threonine synthase | H2O + O Phospho L homoserine -> Phosphate + L Threonine | cytosol | 4.2.3.1 | lp_2758 | -
L threonine deaminase | L Threonine -> 2 Oxobutanoate + Ammonium | cytosol | 4.3.1.19 | - | -
tyrosine phenol lyase | H2O + L Tyrosine -> Ammonium + Phenol + Pyruvate | cytosol | 4.1.99.2 | - | -

Subsystem: Amino Acid Metabolism